Regulon: T-box(Gly) regulon
Species: Lactobacillus helveticus DPC 4571
Database: RegPrecise 3
Biological process: Amino acid metabolism
Effector: Gly-tRNA
Regulator family: RF00230
Regulog: T-box(Gly) - Lactobacillaceae
Regulator type: RNA regulatory element
Size: 2 genes in 1 operons
Method: comparative genomics reconstruction; positions are relative to the first gene's start codon

Regulated operons:
Operon glyQ-glyS
  Element: GTATTTGACAATGAT... at -213 (score 51.3)
  glyQ (lhv_1299): Glycyl-tRNA synthetase alpha chain (EC 6.1.1.14)
  glyS (lhv_1298): Glycyl-tRNA synthetase beta chain (EC 6.1.1.14)
